Drug: Izuralimab (USAN)
KEGG drug D12195

[Properties]
- Formula: C5622H8636N1502O1738S38
- Exact mass: 126214.2944
- Mol weight: 126292.28
- Type: Peptide Monoclonal antibody, bispecific antibody
- Sequence: (Chain A) EIVLTQSPAT LSASPGERVT LTCRASQSVG NDVAWYQQKP GQAPRLLINY ASHRYTGVPD RFTGSGYGTE FTLTISSVQS EDFGVYYCQQ DFSSPRTFGG GTKVEIKGKP GSGKPGSGKP GSGKPGSEVQ LVESGGGLVK PGGSLRLSCV ASGFTFSNYW MNWVRQAPGK GLEWVAEIRL YSNNYATHYA ESVKGRFTIS RDDSKSTLYL QMNNLKTEDT GVYYCTRYYG NYGGYFDVWG RGTLVTVSSE PKSSDKTHTC PPCPAPPVAG PSVFLFPPKP KDTLMISRTP EVTCVVVDVK HEDPEVKFNW YVDGVEVHNA KTKPREEQYN STYRVVSVLT VLHQDWLNGK EYKCKVSNKA LPAPIEKTIS KAKGQPREPQ VYTLPPSREQ MTKNQVKLTC LVKGFYPSDI AVEWESNGQP ENNYKTTPPV LDSDGSFFLY SKLTVDKSRW QQGNVFSCSV LHEALHSHYT QKSLSLSPGK (Chain B) QVQLVQSGAE VKKPGASVKV SCKASGYTFT GYYMHWVRQA PGQGLEWMGW INPHSGGTNY AQKFQGRVTM TRDTSISTAY MELSRLRSDD TAVYYCARTY YYDSSGYYHD AFDIWGQGTM VTVSSASTKG PSVFPLAPSS KSTSGGTAA GCLVKDYFPE PVTVSWNSGA LTSGVHTFPA VLQSSGLYSL SSVVTVPSSS LGTQTYICNV NHKPSDTKVD KKVEPKSCDK THTCPPCPAP PVAGPSVFLF PPKPKDTLMI SRTPEVTCVV VDVKHEDPEV KFNWYVDGVE VHNAKTKPRE EEYNSTYRVV SVLTVLHQDW LNGKEYKCKV SNKALPAPIE KTISKAKGQP REPQVYTLPP SREEMTKNQV SLTCDVSGFY PSDIAVEWES DGQPENNYKT TPPVLDSDGS FFLYSKLTVD KSRWEQGDVF SCSVLHEALH SHYTQKSLSL SPGK (Chain C) DIQMTQSPSS VSASVGDRVT ITCRASQGIS RLLAWYQQKP GKAPKLLIYV ASSLQSGVPS RFSGSGSGTD FTLTISSLQP EDFATYYCQQ ANSFPWTFGQ GTKVEIKRTV AAPSVFIFPP SDEQLKSGTA SVVCLLNNFY PREAKVQWKV DNALQSGNSQ ESVTEQDSKD STYSLSSTLT LSKADYEKHK VYACEVTHQG LSSPVTKSFN RGEC (Disulfide bridge: A23-A88, A149-A225, A260-B234, A263-B237, A294-A354, A400-A458, B22-B96, B152-B208, B228-C214, B268-B328, B374-B432, C23-C88, C134-C194)

[Efficacy]
- Antineoplastic, Immunomodulator

[Targets]
- ICOS (CD278)
- PDCD1 (PD1, CD279)

[Pathways of the targets]
- Cell adhesion molecules (hsa04514)
- T cell receptor signaling pathway (hsa04660)
- Intestinal immune network for IgA production (hsa04672)
- PD-L1 expression and PD-1 checkpoint pathway in cancer (hsa05235)

[Class]
- Antineoplastic
- DG02938  Immune checkpoint inhibitor

[Classification]
- Drug groups > Antineoplastic > DG02938  Immune checkpoint inhibitor
- Target-based classification of drugs > Cell surface molecules and ligands > Other cell surface molecules > Immune checkpoints > PDCD1 (PD1, CD279)
- Target-based classification of drugs > Cell surface molecules and ligands > Other cell surface molecules > CD molecules > ICOS (CD278)

[Cross-references]
- CAS: 2329669-80-7
- PubChem: 497620608
